One subsystem of iLJ478, a genome-scale metabolic model of Thermotoga maritima MSB8: 13 reactions and 14 genes.

1. Adenylosuccinate synthase, EC 6.3.4.4
   L-Aspartate + GTP + IMP -> N6-(1,2-Dicarboxyethyl)-AMP + GDP + 2 H+ + Phosphate  (cytosol)
   Genes: TM1096

2. Adenylsuccinate lyase, EC 4.3.2.2
   N6-(1,2-Dicarboxyethyl)-AMP <-> AMP + Fumarate  (cytosol)
   Genes: TM1095

3. Adenylosuccinate lyase, EC 4.3.2.2
   (S)-2-[5-Amino-1-(5-phospho-D-ribosyl)imidazole-4-carboxamido]succinate <-> 5-Amino-1-(5-Phospho-D-ribosyl)imidazole-4-carboxamide + Fumarate  (cytosol)
   Genes: TM1095

4. Phosphoribosylaminoimidazolecarboxamide formyltransferase, EC 2.1.2.3
   10-Formyltetrahydrofolate + 5-Amino-1-(5-Phospho-D-ribosyl)imidazole-4-carboxamide -> 5-Formamido-1-(5-phospho-D-ribosyl)imidazole-4-carboxamide + 5,6,7,8-Tetrahydrofolate  (cytosol)
   Genes: TM1249

5. IMP cyclohydrolase, EC 2.1.2.3, 3.5.4.10
   H2O + IMP <-> 5-Formamido-1-(5-phospho-D-ribosyl)imidazole-4-carboxamide  (cytosol)
   Genes: TM1249

6. Phosphoribosylpyrophosphate synthetase, EC 2.7.6.1
   ATP + Alpha-D-Ribose 5-phosphate <-> AMP + H+ + 5-Phospho-alpha-D-ribose 1-diphosphate  (cytosol)
   Genes: TM1628

7. Glutamine phosphoribosyldiphosphate amidotransferase, EC 2.4.2.14
   L-Glutamine + H2O + 5-Phospho-alpha-D-ribose 1-diphosphate -> L-Glutamate + Diphosphate + 5-Phospho-beta-D-ribosylamine  (cytosol)
   Genes: TM1247

8. Phosphoribosylglycinamide synthase, EC 6.3.4.13
   ATP + Glycine + 5-Phospho-beta-D-ribosylamine -> ADP + N1-(5-Phospho-D-ribosyl)glycinamide + H+ + Phosphate  (cytosol)
   Genes: TM1250

9. Phosphoribosylglycinamide formyltransferase, EC 2.1.2.2
   10-Formyltetrahydrofolate + N1-(5-Phospho-D-ribosyl)glycinamide -> N2-Formyl-N1-(5-phospho-D-ribosyl)glycinamide + H+ + 5,6,7,8-Tetrahydrofolate  (cytosol)
   Genes: TM1248

10. Phosphoribosylformylglycinamidine synthase, EC 6.3.5.3
   ATP + N2-Formyl-N1-(5-phospho-D-ribosyl)glycinamide + L-Glutamine + H2O -> ADP + 2-(Formamido)-N1-(5-phospho-D-ribosyl)acetamidine + L-Glutamate + H+ + Phosphate  (cytosol)
   Genes: TM1246 and TM1245 and TM1244

11. Phosphoribosylaminoimidazole synthase, EC 6.3.3.1
   ATP + 2-(Formamido)-N1-(5-phospho-D-ribosyl)acetamidine -> ADP + 5-amino-1-(5-phospho-D-ribosyl)imidazole + 2 H+ + Phosphate  (cytosol)
   Genes: TM1251

12. Phosphoribosylaminoimidazole carboxylase, EC 4.1.1.21
   5-amino-1-(5-phospho-D-ribosyl)imidazole + CO2 <-> 5-amino-1-(5-phospho-D-ribosyl)imidazole-4-carboxylate + H+  (cytosol)
   Genes: TM0446 and TM0447

13. Phosphoribosylaminoimidazolesuccinocarboxamide synthase, EC 6.3.2.6
   5-amino-1-(5-phospho-D-ribosyl)imidazole-4-carboxylate + L-Aspartate + ATP <-> (S)-2-[5-Amino-1-(5-phospho-D-ribosyl)imidazole-4-carboxamido]succinate + ADP + H+ + Phosphate  (cytosol)
   Genes: TM1243

Subsystem: Purine Biosynthesis